Automatic matches of the figure's words to Homo sapiens gene names (unchecked): MYD88, IRF3, IL6

Caption: Normal signaling pathways and alterations in aged DCs in response to lipopolysaccharide (LPS)/bacteria (A), and in response to self antigen (DNA). IRF-3: Interferon responsive factor-3. Black arrows show normal responses; red arrows show changes in aged DCs. In ageing, in response to exogenous stimuli (LPS/Bacteria) there is an impairment in P13 kinase signaling pathway that is associated with decreased phosphorylation of AKT resulting in decreased migration and phagocytosis, and increased NF-κB activation resulting increased proinflammatory cytokine production (A). In response to self DNA (B) aged DCs secrete proinflammatory cytokines and T-cell proliferation indicating increased reactivity to self antigen.
Paper: Inflammation & autoimmunity in human ageing: Dendritic cells take a center stage. Sudhir Gupta, et al. Indian J Med Res. 2013 Nov;138(5):711-716. PMC3928701, F1
Pathway figure: Normal signaling pathways and alterations in aged DCs in response to lipopolysaccharide (LPS)/bacteria (A), and in response to self antigen (DNA)
